4-(4-(5,6,7,8-tetrahydro-5,5,8,8-tetramethyl-2-quinoxalinyl)-1,3-thiazol-2-yl)benzoic acid
Homo sapiens, Comparative Toxicogenomics Database, MeSH C516309

Interactions in context:
- 4-(4-(5,6,7,8-tetrahydro-5,5,8,8-tetramethyl-2-quinoxalinyl)-1,3-thiazol-2-yl)benzoic acid binds to and results in increased activity of RARG protein (PMID 17076708)
